Organism: Homo sapiens
Source: HTRIdb
Content: experimentally verified transcription factor binding to human genes, grouped by technique and paper

Chromatin Immunoprecipitation, PMID 20072143 (1):
- IL10 (interleukin 10)

Transcription factor: SPIB (Spi-B transcription factor)
